IAA_BIOSYNTHESIS_I
Arabidopsis thaliana, PlantGSEA

IAA biosynthesis I

Collection: other

Genes (26):
AAO3 AMI1 AO1 AT5G07360 CYP71A12 CYP71A13 CYP71A14 CYP71A15 CYP71A16 CYP71A18 CYP71A19 CYP71A20 CYP79B2 CYP79B3 NIT1 NIT2 NIT3 NIT4 TAA1 TAR1 YUC1 YUC2 YUC3 YUC4 YUC5
YUC9
